A human disease entry

## Genes
  (MRT34) CRADD (CARD and death domain containing adaptor protein)
  (MRAMS) SOBP (sine oculis binding protein homolog)

The disease described above: Syndromic autosomal recessive mental retardation
KEGG disease H01911
Category: Mental and behavioural disorder

Mental retardation (MR) is a neurodevelopmental disorder characterized by low intelligence quotient (IQ) and deficits in adaptive behaviors. To date, several genes have been identified for autosomal recessive mental retardation (ARMR). These genes have a variety of functions and participate in multiple biochemical pathways. ARMR is subdivided into syndromic and non-syndromic forms, depending on whether further abnormalities are found or not. Syndromic ARMR is characterized by recognizable dysmorphic features, neurological complications, and/or metabolic abnormalities.

## Subgroups
  Autosomal recessive mental retardation with variant lissencephaly (MRT34)
  Mental retardation, anterior maxillary protrusion, and strabismus (MRAMS)
  Hyperphosphatasia with mental retardation syndrome

## Classification
  Human diseases in ICD-11 classification > 06 Mental, behavioural or neurodevelopmental disorders > Neurodevelopmental disorders > 6A00  Disorders of intellectual development

## Cross-references
  ICD-11: 6A00
  MeSH: D008607
  OMIM: 614499 613671

## References
  Najmabadi H et al. Deep sequencing reveals 50 novel genes for recessive cognitive disorders. Nature 478:57-63 (2011) doi:10.1038/nature10423
  Di Donato N et al. Mutations in CRADD Result in Reduced Caspase-2-Mediated Neuronal Apoptosis and Cause Megalencephaly with a Rare Lissencephaly Variant. Am J Hum Genet 99:1117-1129 (2016) doi:10.1016/j.ajhg.2016.09.010
  Basel-Vanagaite L et al. Autosomal recessive mental retardation syndrome with anterior maxillary protrusion and strabismus: MRAMS syndrome. Am J Med Genet A 143A:1687-91 (2007) doi:10.1002/ajmg.a.31810
